SSY1 (SGD:S000002567)
GO-CAM causal activity model. Organism: Saccharomyces cerevisiae S288C.

Annotated activities:
- SSY1 has no recorded molecular function [no data found: GO_REF:0000015]
- SSY1 acts in response to amino acid [mutant phenotype: PMID 10409731]
Other statements:
- SSY1 (located in endoplasmic reticulum) [high throughput direct assay: PMID 26928762]
- SSY1 (located in plasma membrane) [direct assay: PMID 24124599]